Cofactor and Prosthetic Group Biosynthesis in Escherichia coli O157:H7 str. Sakai (part 2 of 2)
Subsystem of iECs_1301, a genome-scale metabolic model of Escherichia coli O157:H7 str. Sakai. It holds 228 reactions and 180 genes.

112. O-Phospho-4-hydroxy-L-threonine:2-oxoglutarate aminotransferase (OHPBAT), EC 2.6.1.52
   L-Glutamate + 2-Oxo-3-hydroxy-4-phosphobutanoate ⇌ 2-Oxoglutarate + O-Phospho-4-hydroxy-L-threonine  (cytosol)
   Genes: ECs0990
   Rhea 16576, 16575; KEGG R05085; MetaNetX MNXR102169

113. 2-succinyl-5-enolpyruvyl-6-hydroxy-3-cyclohexene-1-carboxylate synthase (SEPHCHCS), EC 2.2.1.9
   2-Oxoglutarate + H+ + Isochorismate → 2-succinyl-5-enolpyruvyl-6-hydroxy-3-cyclohexene-1-carboxylate + CO2  (cytosol)
   Genes: ECs3152
   Rhea 25593, 25596; KEGG R08165; MetaNetX MNXR104329

114. 2-succinyl-6-hydroxy-2,4-cyclohexadiene 1-carboxylate synthase (SHCHCS3), EC 4.2.99.20
   2-succinyl-5-enolpyruvyl-6-hydroxy-3-cyclohexene-1-carboxylate → 2-Succinyl-6-hydroxy-2,4-cyclohexadiene-1-carboxylate + Pyruvate  (cytosol)
   Genes: ECs3151
   Rhea 25598, 25600; KEGG R08166; MetaNetX MNXR111742

115. O-succinylbenzoate-CoA synthase (SUCBZS), EC 4.2.1.113
   2-Succinyl-6-hydroxy-2,4-cyclohexadiene-1-carboxylate → H2O + O-Succinylbenzoate  (cytosol)
   Genes: ECs3149
   Rhea 10196, 10199; KEGG R04031; MetaNetX MNXR108605

116. O-succinylbenzoate-CoA ligase (SUCBZL), EC 6.2.1.26
   ATP + CoA + O-Succinylbenzoate → AMP + Diphosphate + O-Succinylbenzoyl-CoA  (cytosol)
   Genes: ECs3148
   Rhea 17012, 17011; KEGG R04030; MetaNetX MNXR104612

117. 1,4-dihydroxy-2-napthoyl-CoA synthase (DHNCOAS)
   H+ + O-Succinylbenzoyl-CoA → 1,4-dihydroxy-2-napthoyl-CoA + H2O  (cytosol)
   Genes: ECs3150
   MetaNetX MNXR97412

118. 1,4-dihydroxy-2-napthoyl-CoA thioesterase (DHNCOAT)
   1,4-dihydroxy-2-napthoyl-CoA + H2O → CoA + 1,4-Dihydroxy-2-naphthoate + H+  (cytosol)
   Genes: ECs0771
   MetaNetX MNXR97413

119. Naphthoate synthase (NPHS), EC 4.1.3.36
   O-Succinylbenzoyl-CoA → CoA + 1,4-Dihydroxy-2-naphthoate  (cytosol)
   Genes: ECs3150
   Rhea 15526, 15528; KEGG R04150; MetaNetX MNXR102012

120. 4-Hydroxy-L-threonine synthase (4HTHRS), EC 4.2.3.1
   H2O + O-Phospho-4-hydroxy-L-threonine → 4-Hydroxy-L-threonine + Phosphate  (cytosol)
   Genes: ECs0004
   Rhea 30659, 30662; KEGG R05086; MetaNetX MNXR95024

121. 4-Hydroxy-L-threonine kinase (4HTHRK), EC 2.7.1
   4-Hydroxy-L-threonine + ATP → ADP + H+ + O-Phospho-4-hydroxy-L-threonine  (cytosol)
   Genes: ECs0003
   Rhea 28788, 28790; MetaNetX MNXR95023

122. Acyl-carrier protein synthase (ACPS1), EC 2.7.8.7
   Apoprotein + CoA → Acyl carrier protein + H+ + Adenosine 3',5'-bisphosphate  (cytosol)
   Genes: ECs4342 or ECs3429
   MetaNetX MNXR95403

123. 4-amino-2-methyl-5-phosphomethylpyrimidine synthetase (AMPMS2)
   5-amino-1-(5-phospho-D-ribosyl)imidazole + H2O + NAD+ → 4-Amino-2-methyl-5-phosphomethylpyrimidine + 2 Formate + 3 H+ + NADH  (cytosol)
   Genes: ECs4917
   MetaNetX MNXR142626

124. Phosphomethylpyrimidine kinase (PMPK), EC 2.7.4.7
   4-Amino-2-methyl-5-phosphomethylpyrimidine + ATP → 2-Methyl-4-amino-5-hydroxymethylpyrimidine diphosphate + ADP  (cytosol)
   Genes: ECs2906
   MetaNetX MNXR143305

125. 2-Methyl-4-amino-5-hydroxymethylpyrimidine diphosphatase (2MAHMP)
   2-Methyl-4-amino-5-hydroxymethylpyrimidine diphosphate + H2O → 4-Amino-2-methyl-5-phosphomethylpyrimidine + H+ + Phosphate  (cytosol)
   Genes: ECs0500 or ECs1606
   MetaNetX MNXR142616

126. Chorismate pyruvate lyase (CHRPL), EC 4.1.3.40
   Chorismate → 4-Hydroxybenzoate + Pyruvate  (cytosol)
   Genes: ECs5022
   Rhea 16508, 16505; KEGG R01302; MetaNetX MNXR96711

127. Cobinamide adenyltransferase (CBIAT), EC 2.5.1.17
   ATP + Cobinamide + H+ ⇌ Adenosyl cobinamide + Inorganic triphosphate  (cytosol)
   Genes: ECs1842
   MetaNetX MNXR96465

128. Adenosyl cobinamide kinase (ADOCBIK), EC 2.7.1.156
   Adenosyl cobinamide + ATP → Adenosyl cobinamide phosphate + ADP + H+  (cytosol)
   Genes: ECs2788
   KEGG R05221; MetaNetX MNXR95465

129. Adenosyl cobinamide phosphate guanyltransferase (ACBIPGT), EC 2.7.7.62
   Adenosyl cobinamide phosphate + GTP + H+ → Adenosine-GDP-cobinamide + Diphosphate  (cytosol)
   Genes: ECs2788
   Rhea 22712, 22715; KEGG R05222; MetaNetX MNXR95216

130. Adenosylcobalamin 5'-phosphate synthase (ADOCBLS), EC 2.7.8.26
   Adenosine-GDP-cobinamide + N1-(alpha-D-ribosyl)-5,6-dimethylbenzimidazole → Adenosylcobalamin + GMP + H+  (cytosol)
   Genes: ECs2787
   KEGG R05223; MetaNetX MNXR95469

131. Cob(I)alamin adenosyltransferase (CBLAT), EC 2.5.1.17
   ATP + Cob(I)alamin + H+ ⇌ Adenosylcobalamin + Inorganic triphosphate  (cytosol)
   Genes: ECs1842
   KEGG R01492; MetaNetX MNXR96476

132. Adenosylcobalamin phosphate synthase (ADOCBLPS)
   N1-(5-Phospho-alpha-D-ribosyl)-5,6-dimethylbenzimidazole + Adenosine-GDP-cobinamide → Adenosylcobalamin-phosphate + GMP + H+  (cytosol)
   Genes: ECs2787
   MetaNetX MNXR95468

133. Adenosylcobalamin phosphate phosphatase (ADOCBLPP)
   Adenosylcobalamin-phosphate [cytosol] + H2O [periplasm] → Adenosylcobalamin [cytosol] + Phosphate [periplasm]
   Genes: ECs0676
   MetaNetX MNXR95467

134. Cyclic pyranopterin monophosphate synthase (CPMPS), EC 4.1.99.18
   GTP + H2O → Cyclic pyranopterin monophosphate + Diphosphate  (cytosol)
   Genes: ECs0859 and ECs0861
   MetaNetX MNXR142714

135. 3,4-Dihydroxy-2-butanone-4-phosphate synthase (DB4PS), EC 4.1.99.12
   D-Ribulose 5-phosphate → 3,4-dihydroxy-2-butanone 4-phosphate + Formate + H+  (cytosol)
   Genes: ECs3929
   KEGG R07281; MetaNetX MNXR97178

136. Riboflavin synthase (RBFSa), EC 2.5.1.9, 2.5.1.78
   4-(1-D-Ribitylamino)-5-aminouracil + 3,4-dihydroxy-2-butanone 4-phosphate → 6,7-Dimethyl-8-(1-D-ribityl)lumazine + 2 H2O + Phosphate  (cytosol)
   Genes: ECs2371
   KEGG R04457; MetaNetX MNXR97501

137. Riboflavin synthase (RBFSb), EC 2.5.1.9
   2 6,7-Dimethyl-8-(1-D-ribityl)lumazine → 4-(1-D-Ribitylamino)-5-aminouracil + Riboflavin  (cytosol)
   Genes: ECs0468
   Rhea 20773, 20774; KEGG R00066; MetaNetX MNXR103430

138. Flavin reductase (FLVR), EC 1.5.1.41, 1.5.1.30
   H+ + NADPH + Riboflavin → NADP+ + Reduced riboflavin  (cytosol)
   Genes: ECs4772 or (ECs3618 and ECs3619)
   Rhea 19378, 19379; KEGG R05707; MetaNetX MNXR99601

139. Flavin reductase (NAD) (FLVRx), EC 1.5.1.41, 1.5.1.36
   H+ + NADH + Riboflavin → NAD+ + Reduced riboflavin  (cytosol)
   Genes: ECs4772
   Rhea 31458, 31457; KEGG R09750; MetaNetX MNXR99602

140. Riboflavin kinase (RBFK), EC 2.7.1.26
   ATP + Riboflavin → ADP + FMN + H+  (cytosol)
   Genes: ECs0028
   Rhea 14360, 14359; KEGG R00549; MetaNetX MNXR103429

141. FMN adenylyltransferase (FMNAT), EC 2.7.7.2
   ATP + FMN + H+ → FAD + Diphosphate  (cytosol)
   Genes: ECs0028
   Rhea 17239, 17240; KEGG R00161; MetaNetX MNXR95501

142. FMN reductase (FMNRx), EC 1.5.1.41, 1.5.1.42, 1.5.1.36, 1.5.1.39, 1.5.1.-
   FMN + H+ + NADH → Reduced FMN + NAD+  (cytosol)
   Genes: ECs1020 or ECs4772
   Rhea 21620, 21622; KEGG R05705; MetaNetX MNXR99607

143. FMN reductase (FMNRx2), EC 1.5.1.38, 1.5.1.39, 1.5.1.-
   FMN + H+ + NADPH → Reduced FMN + NADP+  (cytosol)
   Genes: ECs4772 or ECs1020 or (ECs3618 and ECs3619)
   Rhea 21625, 50759; KEGG R05706; MetaNetX MNXR99597

144. Aspartate 1-decarboxylase (ASP1DC), EC 4.1.1.15, 4.1.1.11
   L-Aspartate + H+ → Beta-Alanine + CO2  (cytosol)
   Genes: ECs0135
   Rhea 19500, 19499; KEGG R00489; MetaNetX MNXR96077

145. Pantothenate synthase (PANTS), EC 6.3.2.1
   Beta-Alanine + ATP + (R)-Pantoate → AMP + H+ + (R)-Pantothenate + Diphosphate  (cytosol)
   Genes: ECs0137
   Rhea 10914, 10913; KEGG R02473; MetaNetX MNXR102345

146. Pantothenate kinase (PNTK), EC 2.7.1.33
   ATP + (R)-Pantothenate → D-4'-Phosphopantothenate + ADP + H+  (cytosol)
   Genes: ECs4901
   Rhea 16376, 16375; KEGG R03018; MetaNetX MNXR103050

147. Phosphopantothenate-cysteine ligase (PPNCL2), EC 6.3.2.5
   D-4'-Phosphopantothenate + CTP + L-Cysteine → N-((R)-4-Phosphopantothenoyl)-L-cysteine + CMP + H+ + Diphosphate  (cytosol)
   Genes: ECs4514
   Rhea 19399, 19400; KEGG R04231; MetaNetX MNXR103119

148. Phosphopantothenoylcysteine decarboxylase (PPCDC), EC 4.1.1.36
   N-((R)-4-Phosphopantothenoyl)-L-cysteine + H+ → CO2 + Pantetheine 4'-phosphate  (cytosol)
   Genes: ECs4514
   Rhea 16793, 16796; KEGG R03269; MetaNetX MNXR103098

149. Pantetheine-phosphate adenylyltransferase (PTPATi), EC 2.7.7.3
   ATP + H+ + Pantetheine 4'-phosphate → Dephospho-CoA + Diphosphate  (cytosol)
   Genes: ECs4509
   Rhea 19803, 19802; KEGG R03035; MetaNetX MNXR95892

150. Dephospho-CoA kinase (DPCOAK), EC 2.7.1.24
   ATP + Dephospho-CoA → ADP + CoA + H+  (cytosol)
   Genes: ECs0107
   Rhea 18248, 18245; KEGG R00130; MetaNetX MNXR97762

151. Triphosphoribosyl-dephospho-CoA synthase (TPRDCOAS), EC 2.4.2.52
   ATP + Dephospho-CoA → 2'-(5''-triphosphoribosyl)-3'-dephospho-CoA + Adenine  (cytosol)
   Genes: ECs0652
   Rhea 15119, 15117; KEGG R09675; MetaNetX MNXR104920

152. 2,3-dihydroxybenzoylserine hydrolase (DHBSH)
   2,3-dihydroxybenzoylserine + H2O → 2,3-Dihydroxybenzoate + L-Serine  (cytosol)
   MetaNetX MNXR97370

153. 2,3-dihydro-2,3-dihydroxybenzoate dehydrogenase (DHBD), EC 1.3.1.28
   2,3-Dihydro-2,3-dihydroxybenzoate + NAD+ ⇌ 2,3-Dihydroxybenzoate + H+ + NADH  (cytosol)
   Genes: ECs0635
   Rhea 23826, 23827; KEGG R01505; MetaNetX MNXR97368

154. 2,3-dihydroxybenzoate adenylate synthase (DHBS), EC 2.7.7.58
   2,3-Dihydroxybenzoate + ATP + H+ → (2,3-Dihydroxybenzoyl)adenylate + Diphosphate  (cytosol)
   Genes: ECs0633
   Rhea 20231, 20229; KEGG R01504; MetaNetX MNXR97369

155. Enterochelin synthase (ENTCS)
   3 (2,3-Dihydroxybenzoyl)adenylate + 3 L-seryl-AMP → 6 AMP + Enterochelin + 9 H+  (cytosol)
   Genes: ECs0622
   Rhea 28566, 28569; MetaNetX MNXR97933

156. (L-seryl)adenylate synthase (SERASr)
   ATP + H+ + L-Serine ⇌ Diphosphate + L-seryl-AMP  (cytosol)
   Genes: ECs0625
   Rhea 28571, 28573; MetaNetX MNXR104332

157. L-aspartate oxidase (ASPO3)
   L-Aspartate + Ubiquinone-8 → H+ + Iminoaspartate + Ubiquinol-8  (cytosol)
   Genes: ECs3440
   Rhea 28685, 28686; MetaNetX MNXR96091

158. Quinolinate synthase (QULNS), EC 2.5.1.72
   Dihydroxyacetone phosphate + Iminoaspartate → 2 H2O + Phosphate + Quinolinate  (cytosol)
   Genes: ECs0778
   Rhea 25889, 25891; KEGG R04292; MetaNetX MNXR103400

159. Nicotinate-nucleotide diphosphorylase (carboxylating) (NNDPR), EC 2.4.2.19
   2 H+ + 5-Phospho-alpha-D-ribose 1-diphosphate + Quinolinate → CO2 + Nicotinate D-ribonucleotide + Diphosphate  (cytosol)
   Genes: ECs0113
   Rhea 12735, 12733; KEGG R03348; MetaNetX MNXR101980

160. Nicotinate-nucleotide dimethylbenzimidazole phosphoribosyltransferase (NNDMBRT), EC 2.4.2.21
   5,6-Dimethylbenzimidazole + Nicotinate D-ribonucleotide → N1-(5-Phospho-alpha-D-ribosyl)-5,6-dimethylbenzimidazole + H+ + Nicotinate  (cytosol)
   Genes: ECs2786
   Rhea 11196, 11197; KEGG R04148; MetaNetX MNXR101979

161. Alpha-ribazole 5-phosphate phosphatase (RZ5PP), EC 3.1.3.73
   N1-(5-Phospho-alpha-D-ribosyl)-5,6-dimethylbenzimidazole + H2O → Phosphate + N1-(alpha-D-ribosyl)-5,6-dimethylbenzimidazole  (cytosol)
   Genes: ECs0676
   Rhea 24457, 24456; KEGG R04594; MetaNetX MNXR104116

162. Nicotinic acid mononucleotide pyrophosphorylase (NAMNPP), EC 6.3.4.21
   ATP + H2O + Nicotinate + 5-Phospho-alpha-D-ribose 1-diphosphate → ADP + Nicotinate D-ribonucleotide + Phosphate + Diphosphate  (cytosol)
   Genes: ECs1014
   Rhea 36164, 36163; KEGG R01724; MetaNetX MNXR101909

163. L-aspartate oxidase (ASPO4)
   L-Aspartate + Menaquinone 8 → H+ + Iminoaspartate + Menaquinol 8  (cytosol)
   Genes: ECs3440
   Rhea 29192, 29193; MetaNetX MNXR96092

164. L-aspartate oxidase (ASPO5), EC 1.5.99
   L-Aspartate + Fumarate → H+ + Iminoaspartate + Succinate  (cytosol)
   Genes: ECs3440
   Rhea 30043, 30045; MetaNetX MNXR96093

165. 1-Deoxy-D-xylulose kinase (DXYLK), EC 2.7.1
   ATP + 1-deoxy-D-xylulose → ADP + 1-deoxy-D-xylulose 5-phosphate + H+  (cytosol)
   Genes: ECs4447
   Rhea 27991, 27990; MetaNetX MNXR97832

166. Erythrose 4-phosphate dehydrogenase (E4PD), EC 1.2.1.72
   D-Erythrose 4-phosphate + H2O + NAD+ ⇌ 4-Phospho-D-erythronate + 2 H+ + NADH  (cytosol)
   Genes: ECs3798 or ECs2488
   Rhea 12058, 12057; KEGG R01825; MetaNetX MNXR97842

167. Erythronate 4-phosphate (4per) dehydrogenase (PERD), EC 1.1.1.290
   4-Phospho-D-erythronate + NAD+ ⇌ H+ + NADH + 2-Oxo-3-hydroxy-4-phosphobutanoate  (cytosol)
   Genes: ECs3204
   Rhea 18831, 18830; KEGG R04210; MetaNetX MNXR102495

168. L-aspartate oxidase (ASPO6), EC 1.4.3.16
   L-Aspartate + O2 → Hydrogen peroxide + H+ + Iminoaspartate  (cytosol)
   Genes: ECs3440
   Rhea 25879, 25878; KEGG R00481; MetaNetX MNXR96094

169. GDP diphosphokinase (GDPDPK), EC 2.7.6.5
   ATP + GDP → AMP + H+ + Guanosine 3',5'-bis(diphosphate)  (cytosol)
   Genes: ECs3644 or ECs4525
   Rhea 28098, 28101; MetaNetX MNXR100088

170. Guanosine-3',5'-bis(diphosphate) 3'-diphosphatase (PPGPPDP), EC 3.1.7.2
   H2O + Guanosine 3',5'-bis(diphosphate) → GDP + Diphosphate  (cytosol)
   Genes: ECs4525
   Rhea 14254, 14255; KEGG R00336; MetaNetX MNXR103109

171. FAD reductase (FADRx), EC 1.5.1.37, 1.5.1.36, 1.5.1.45
   FAD + H+ + NADH → FADH2 + NAD+  (cytosol)
   Genes: ECs4772
   Rhea 30150, 30149; KEGG R09748; MetaNetX MNXR99215

172. FAD reductase (FADRx2), EC 1.5.1.45, 1.5.1.30
   FAD + H+ + NADPH → FADH2 + NADP+  (cytosol)
   Genes: ECs3618 and ECs3619
   Rhea 30154, 30151; KEGG R09520; MetaNetX MNXR99216

173. Glutathione hydralase (periplasmic) (GTHRDHpp), EC 3.4.19.13
   Reduced glutathione + H2O → Cys Gly + L-Glutamate  (periplasm)
   Genes: ECs4293
   Rhea 28809, 28808; KEGG R00494; MetaNetX MNXR100136

174. GTP cyclohydrolase I (GTPCI), EC 3.5.4.16
   GTP + H2O → 2-Amino-4-hydroxy-6-(erythro-1,2,3-trihydroxypropyl)dihydropteridine triphosphate + Formate + H+  (cytosol)
   Genes: ECs3045
   Rhea 17476, 17473; KEGG R00424; MetaNetX MNXR100453

175. 6-carboxy-5,6,7,8-tetrahydropterin synthase (CPH4S), EC 4.1.2.50
   2-Amino-4-hydroxy-6-(erythro-1,2,3-trihydroxypropyl)dihydropteridine triphosphate + H2O → Acetaldehyde + 6-carboxy-5,6,7,8-tetrahydropterin + H+ + Inorganic triphosphate  (cytosol)
   Genes: ECs3620
   Rhea 27969, 27968; KEGG R09959; MetaNetX MNXR95095

176. 7-deaza-7-carboxyguanine synthase (CDGS), EC 4.3.99.3
   6-carboxy-5,6,7,8-tetrahydropterin + H+ → 7-deaza-7-carboxyguanine + Ammonium  (cytosol)
   Rhea 27974, 27976; KEGG R10002; MetaNetX MNXR96522

177. 7-cyano-7-carbaguanine synthase (CCGS), EC 6.3.4.20
   ATP + 7-deaza-7-carboxyguanine + Ammonium → ADP + H2O + H+ + Phosphate + 7-cyano-7-carbaguanine  (cytosol)
   Genes: ECs0498
   Rhea 27985, 27984; KEGG R09978; MetaNetX MNXR96492

178. 7-cyano-7-deazaguanine reductase (CDGR), EC 1.7.1.13
   3 H+ + 2 NADPH + 7-cyano-7-carbaguanine → 2 NADP+ + 7-aminomethyl-7-deazaguanine  (cytosol)
   Genes: ECs3654
   Rhea 13410, 13411; KEGG R07605; MetaNetX MNXR96521

179. Dihydroneopterin triphosphate 2'-epimerase (DHPTPE), EC 5.1.99.
   2-Amino-4-hydroxy-6-(erythro-1,2,3-trihydroxypropyl)dihydropteridine triphosphate ⇌ Dihydromonapterin-triphosphate  (cytosol)
   Genes: ECs3187
   MetaNetX MNXR142300

180. Dihydroneopterin triphosphate pyrophosphatase (DNTPPA), EC 3.6.1.67
   2-Amino-4-hydroxy-6-(erythro-1,2,3-trihydroxypropyl)dihydropteridine triphosphate + H2O → Dihydroneopterin monophosphate + H+ + Diphosphate  (cytosol)
   Genes: ECs0103 or ECs2575
   Rhea 25302, 25305; KEGG R04638; MetaNetX MNXR97680

181. Dihydroneopterin monophosphate dephosphorylase (DNMPPA), EC 3.6.1.-
   Dihydroneopterin monophosphate + H2O → Dihydroneopterin + Phosphate  (cytosol)
   Rhea 25308, 25309; KEGG R04621; MetaNetX MNXR126238

182. Dihydroneopterin aldolase reversible (DHNPA2r), EC 4.1.2.25
   Dihydroneopterin ⇌ 6-hydroxymethyl dihydropterin + Glycolaldehyde  (cytosol)
   Genes: ECs3941
   Rhea 10541, 10540; KEGG R03504; MetaNetX MNXR125603

183. 6-hydroxymethyl-dihydropterin pyrophosphokinase (HPPK2), EC 2.7.6.3
   6-hydroxymethyl dihydropterin + ATP → 6-hydroxymethyl-dihydropterin pyrophosphate + AMP + H+  (cytosol)
   Genes: ECs0146
   Rhea 11413, 11412; KEGG R03503; MetaNetX MNXR100694

184. Dihydroneopterin epimerase (DHNPTE)
   Dihydroneopterin ⇌ Dihydromonapterin  (cytosol)
   Genes: ECs3941
   MetaNetX MNXR138236

185. Dihydromonapterin reductase (DHMPTR)
   Dihydromonapterin + H+ + NADPH → NADP+ + Tetrahydromonapterin  (cytosol)
   Genes: ECs2312
   MetaNetX MNXR97405

186. GTP cyclohydrolase II (25drapp) (GTPCII2), EC 3.5.4.25
   GTP + 3 H2O → 2,5-Diamino-6-(ribosylamino)-4-(3H)-pyrimidinone 5'-phosphate + Formate + 2 H+ + Diphosphate  (cytosol)
   Genes: ECs1850
   Rhea 23707, 23705; KEGG R00425; MetaNetX MNXR100455

187. Diaminohydroxyphosphoribosylaminopryrimidine deaminase (25drapp) (DHPPDA2), EC 3.5.4.26
   2,5-Diamino-6-(ribosylamino)-4-(3H)-pyrimidinone 5'-phosphate + H2O + H+ → 5-Amino-6-(5'-phosphoribosylamino)uracil + Ammonium  (cytosol)
   Genes: ECs0467
   Rhea 21871, 21869; KEGG R03459; MetaNetX MNXR97435

188. 5-amino-6-(5-phosphoribosylamino)uracil reductase (APRAUR), EC 1.1.1.193
   5-Amino-6-(5'-phosphoribosylamino)uracil + H+ + NADPH → 5-Amino-6-(5'-phosphoribitylamino)uracil + NADP+  (cytosol)
   Genes: ECs0467
   Rhea 17848, 17846; KEGG R03458; MetaNetX MNXR95898

189. Pyrimidine phosphatase (PMDPHT), EC 3.1.3.104, 3.1.3.-
   5-Amino-6-(5'-phosphoribitylamino)uracil + H2O → 4-(1-D-Ribitylamino)-5-aminouracil + Phosphate  (cytosol)
   Rhea 25197, 25200; KEGG R07280; MetaNetX MNXR96145

190. GTP diphosphokinase (GTPDPK), EC 2.7.6.5
   ATP + GTP → AMP + Guanosine 3'-diphosphate 5'-triphosphate + H+  (cytosol)
   Genes: ECs3644
   Rhea 22091, 22089; KEGG R00429; MetaNetX MNXR100457

191. Guanosine 3'-diphosphate 5'-triphosphate 3'-diphosphatase (GDPTPDP), EC 3.1.7.2
   Guanosine 3'-diphosphate 5'-triphosphate + H2O → GTP + Diphosphate  (cytosol)
   Genes: ECs4525
   Rhea 33058, 33057; MetaNetX MNXR100094

192. Guanosine-5'-triphosphate,3'-diphosphate diphosphatase (GTPDPDP), EC 3.6.1.40, 3.6.1.11
   Guanosine 3'-diphosphate 5'-triphosphate + H2O → H+ + Phosphate + Guanosine 3',5'-bis(diphosphate)  (cytosol)
   Genes: ECs4712
   Rhea 13074, 13073; KEGG R03409; MetaNetX MNXR100099

193. Hydroxyethylthiazole kinase (HETZK), EC 2.7.1.50
   4-Methyl-5-(2-hydroxyethyl)-thiazole + ATP → 4-Methyl-5-(2-phosphoethyl)-thiazole + ADP + H+  (cytosol)
   Genes: ECs2907
   Rhea 24213, 24215; KEGG R04448; MetaNetX MNXR100611

194. Hydroxymethylpyrimidine kinase (ATP) (HMPK1), EC 2.7.1.49
   4-Amino-5-hydroxymethyl-2-methylpyrimidine + ATP → 4-Amino-2-methyl-5-phosphomethylpyrimidine + ADP + H+  (cytosol)
   Genes: ECs2906 or ECs3290
   MetaNetX MNXR143164

195. Isochorismate synthase (ICHORS_copy1), EC 5.4.4.2
   Chorismate ⇌ Isochorismate  (cytosol)
   Genes: ECs3153
   Rhea 18986, 18985; KEGG R01717; MetaNetX MNXR100784

196. Isochorismatase (ICHORT), EC 3.3.2.1
   H2O + Isochorismate → 2,3-Dihydro-2,3-dihydroxybenzoate + Pyruvate  (cytosol)
   Genes: ECs0634
   Rhea 11112, 11115; KEGG R03037; MetaNetX MNXR100785

197. Isochorismate synthase (ICHORS_copy2), EC 5.4.4.2
   Chorismate → Isochorismate  (cytosol)
   Genes: ECs0632
   Rhea 18986, 18985; KEGG R01717; MetaNetX MNXR100784

198. Lipoate-ATP adenylate transferase (LIPATPT), EC 6.3.1.20, 2.7.7.63
   ATP + Lipoate → Lipoyl-AMP + Diphosphate  (cytosol)
   Genes: ECs5345
   Rhea 12914, 12915; KEGG R07770; MetaNetX MNXR101081

199. Lipoyl-adenylate protein ligase (LIPAMPL)
   Lipoyl-AMP → AMP + Lipoate (protein bound)  (cytosol)
   Genes: ECs5345
   MetaNetX MNXR101080

200. Lipoyl(octanoyl) transferase (LIPOCT)
   H+ + Octanoyl-ACP (n-C8:0ACP) → Acyl carrier protein + Octanoate (protein bound)  (cytosol)
   Genes: ECs0668
   MetaNetX MNXR101089

201. 3-methyl-2-oxobutanoate hydroxymethyltransferase (MOHMT), EC 2.1.2.11
   3-Methyl-2-oxobutanoate + H2O + 5,10-Methylenetetrahydrofolate → 2-Dehydropantoate + 5,6,7,8-Tetrahydrofolate  (cytosol)
   Genes: ECs0138
   Rhea 11824, 11827; KEGG R01226; MetaNetX MNXR101702

202. 2-dehydropantoate 2-reductase (DPR), EC 1.1.1.169
   2-Dehydropantoate + H+ + NADPH → NADP+ + (R)-Pantoate  (cytosol)
   Genes: ECs0479 or ECs4708
   Rhea 16233, 16234; KEGG R02472; MetaNetX MNXR97779

203. NAD diphosphatase (NADDP), EC 3.6.1.22, 3.6.1.9
   H2O + NAD+ → AMP + 2 H+ + NMN  (cytosol)
   Genes: ECs4919 or ECs3283
   Rhea 11802, 11800; KEGG R00103; MetaNetX MNXR101861

204. Nicotinamide-nucleotide adenylyltransferase (NMNAT), EC 2.7.7.18, 2.7.7.1
   ATP + H+ + NMN → NAD+ + Diphosphate  (cytosol)
   Genes: ECs5348 or ECs0677
   Rhea 21361, 21362; KEGG R00137; MetaNetX MNXR95841

205. Nicotinamide-nucleotide amidase (NMNDA), EC 3.5.1.42
   H2O + NMN → Ammonium + Nicotinate D-ribonucleotide  (cytosol)
   Rhea 12402, 12400; KEGG R02322; MetaNetX MNXR101969

206. NMN nucleosidase (NMNN), EC 3.2.2.14
   H2O + NMN → H+ + Nicotinamide + Alpha-D-Ribose 5-phosphate  (cytosol)
   MetaNetX MNXR101971

207. Nicotinamidase (NNAM), EC 3.5.1.19
   H2O + Nicotinamide → Nicotinate + Ammonium  (cytosol)
   Genes: ECs2475
   Rhea 14545, 14547; KEGG R01268; MetaNetX MNXR101977

208. NAD kinase (NADK), EC 2.7.1.23
   ATP + NAD+ → ADP + H+ + NADP+  (cytosol)
   Genes: ECs3477
   Rhea 18631, 18632; KEGG R00104; MetaNetX MNXR101882

209. NAD nucleosidase (NADN), EC 3.5.1.-, 3.2.2.5, 3.2.2.6
   H2O + NAD+ → ADPribose + H+ + Nicotinamide  (cytosol)
   Rhea 16304, 16302; KEGG R00102; MetaNetX MNXR101888

210. NADP phosphatase (NADPPPS), EC 3.1.3.2, 3.1.3.-, 3.1.3.1
   H2O + NADP+ → NAD+ + Phosphate  (cytosol)
   Rhea 28050, 28052; KEGG R00118; MetaNetX MNXR101798

211. NAD synthase (nh3) (NADS1), EC 6.3.5.1, 6.3.1.5
   ATP + Deamino-NAD+ + Ammonium → AMP + H+ + NAD+ + Diphosphate  (cytosol)
   Genes: ECs2446
   Rhea 21188, 21190; KEGG R00189; MetaNetX MNXR101897

212. Octanoate non-lipoylated apo domain ligase (OCTNLL)
   ATP + H+ + Octanoate (n-C8:0) → AMP + Octanoate (protein bound) + Diphosphate  (cytosol)
   Genes: ECs5345
   MetaNetX MNXR102155

213. Malonyl-CoA methyltransferase (MALCOAMT)
   S-Adenosyl-L-methionine + Malonyl CoA → S-Adenosyl-L-homocysteine + Malonyl-CoA methyl ester  (cytosol)
   Genes: ECs0855
   Rhea 34900, 34899; MetaNetX MNXR101337

214. 3-Oxo-glutaryl-[ACP] methyl ester synthase (OGMEACPS)
   H+ + Malonyl-[acyl-carrier protein] + Malonyl-CoA methyl ester → CO2 + CoA + 3-Oxo-glutaryl-[acyl-carrier protein] methyl ester  (cytosol)
   Genes: ECs1469
   MetaNetX MNXR102161

215. 3-Oxo-glutaryl-[ACP] methyl ester reductase (OGMEACPR)
   H+ + NADPH + 3-Oxo-glutaryl-[acyl-carrier protein] methyl ester → 3-Hydroxyglutaryl-[acyl-carrier protein] methyl ester + NADP+  (cytosol)
   Genes: ECs1471
   MetaNetX MNXR102160

216. 3-Oxo-glutaryl-[ACP] methyl ester dehydratase (OGMEACPD), EC 4.2.1.59
   3-Hydroxyglutaryl-[acyl-carrier protein] methyl ester → Enoylglutaryl-[acyl-carrier protein] methyl ester + H2O  (cytosol)
   Genes: ECs0182
   KEGG R10117; MetaNetX MNXR102159

217. Enoylglutaryl-[ACP] methyl ester reductase (EGMEACPR), EC 1.3.1.10
   Enoylglutaryl-[acyl-carrier protein] methyl ester + H+ + NADPH → Glutaryl-[acyl-carrier protein] methyl ester + NADP+  (cytosol)
   Genes: ECs1861
   KEGG R10118; MetaNetX MNXR97906

218. 3-Oxo-pimeloyl-[ACP] methyl ester synthase (OPMEACPS)
   Glutaryl-[acyl-carrier protein] methyl ester + H+ + Malonyl-[acyl-carrier protein] → Acyl carrier protein + CO2 + 3-Oxo-pimeloyl-[acyl-carrier protein] methyl ester  (cytosol)
   Genes: ECs3207
   MetaNetX MNXR102208

219. 3-Oxo-pimeloyl-[ACP] methyl ester reductase (OPMEACPR)
   H+ + NADPH + 3-Oxo-pimeloyl-[acyl-carrier protein] methyl ester → 3-Hydroxypimeloyl-[acyl-carrier protein] methyl ester + NADP+  (cytosol)
   Genes: ECs1471
   MetaNetX MNXR102207

220. 3-Oxo-pimeloyl-[ACP] methyl ester dehydratase (OPMEACPD), EC 4.2.1.59
   3-Hydroxypimeloyl-[acyl-carrier protein] methyl ester → Enoylpimeloyl-[acyl-carrier protein] methyl ester + H2O  (cytosol)
   Genes: ECs0182
   KEGG R10121; MetaNetX MNXR102206

221. Enoylpimeloyl-[ACP] methyl ester reductase (EPMEACPR), EC 1.3.1.10
   Enoylpimeloyl-[acyl-carrier protein] methyl ester + H+ + NADPH → NADP+ + Pimeloyl-[acyl-carrier protein] methyl ester  (cytosol)
   Genes: ECs1861
   KEGG R10122; MetaNetX MNXR97945

222. Pimeloyl-[ACP] methyl ester esterase (PMEACPE), EC 3.1.1.85
   H2O + Pimeloyl-[acyl-carrier protein] methyl ester → Methanol + Pimeloyl-[acyl-carrier protein]  (cytosol)
   Genes: ECs4255
   KEGG R09725; MetaNetX MNXR103041

223. Thiamine kinase (TMK), EC 2.7.1.89
   ATP + Thiamin → ADP + H+ + Thiamin monophosphate  (cytosol)
   Genes: ECs1484
   MetaNetX MNXR138875

224. Tyrosine lyase (TYRL), EC 4.1.99.19
   S-Adenosyl-L-methionine + NADPH + L-Tyrosine → P-Cresol + 5'-Deoxyadenosine + Dehydroglycine + H+ + L-Methionine + NADP+  (cytosol)
   Genes: ECs4914
   Rhea 26361, 26363; MetaNetX MNXR104993

225. Biotin sulfoxide reductase (BSORx)
   D-biotin d-sulfoxide + H+ + NADH → Biotin + H2O + NAD+  (cytosol)
   Genes: ECs4436
   Rhea 30534, 30532; MetaNetX MNXR96325

226. Ribosylnicotinamide kinase (RNMK), EC 2.7.1.22
   ATP + N Ribosylnicotinamide → ADP + H+ + NMN  (cytosol)
   Genes: ECs5348
   Rhea 14018, 14017; KEGG R02324; MetaNetX MNXR104069

227. Nmn hydrolysis (NMNR), EC 3.1.3.5, 3.1.3.-
   H2O + NMN → Phosphate + N Ribosylnicotinamide  (extracellular space)
   Genes: ECs3620
   Rhea 30816, 30818; KEGG R02323; MetaNetX MNXR101970

228. Biotin sulfoxide reductase (BSORy), EC 1.-.-.-
   D-biotin d-sulfoxide + H+ + NADPH → Biotin + H2O + NADP+  (cytosol)
   Genes: ECs4436
   Rhea 30538, 30537; KEGG R10127; MetaNetX MNXR96326